L-carnitine CoA-transferase
Rhea reaction RHEA:28418

Enzyme classification: EC 2.8.3.21, L-carnitine CoA-transferase
Equation: 4-(trimethylamino)butanoyl-CoA + (R)-carnitine = (R)-carnitinyl-CoA + 4-(trimethylamino)butanoate
Left side:
- 4-(trimethylamino)butanoyl-CoA [γ-butyrobetainyl-CoA(3−)]: CHEBI:61513; formula C28H46N8O17P3S, charge -3; SMILES CC(C)(COP(=O)([O-])OP(=O)([O-])OC[C@H]1O[C@@H](n2cnc3c(N)ncnc32)[C@H](O)[C@@H]1OP(=O)([O-])[O-])[C@@H](O)C(=O)NCCC(=O)NCCSC(=O)CCC[N+](C)(C)C
- (R)-carnitine: CHEBI:16347; formula C7H15NO3, charge 0; SMILES C[N+](C)(C)C[C@H](O)CC(=O)[O-]
Right side:
- (R)-carnitinyl-CoA [(R)-carnitinyl-CoA(3−)]: CHEBI:60932; formula C28H46N8O18P3S, charge -3; SMILES CC(C)(COP(=O)([O-])OP(=O)([O-])OC[C@H]1O[C@@H](n2cnc3c(N)ncnc32)[C@H](O)[C@@H]1OP(=O)([O-])[O-])[C@@H](O)C(=O)NCCC(=O)NCCSC(=O)C[C@@H](O)C[N+](C)(C)C
- 4-(trimethylamino)butanoate [4-(trimethylammonio)butanoate]: CHEBI:16244; formula C7H15NO2, charge 0; SMILES C[N+](C)(C)CCCC(=O)[O-]
Reaction SMILES (left to right): CC(C)(COP(=O)([O-])OP(=O)([O-])OC[C@H]1O[C@@H](N2C=NC3=C2N=CN=C3N)[C@H](O)[C@@H]1OP(=O)([O-])[O-])[C@@H](O)C(=O)NCCC(=O)NCCSC(=O)CCC[N+](C)(C)C.C[N+](C)(C)C[C@H](O)CC(=O)[O-]>>CC(C)(COP(=O)([O-])OP(=O)([O-])OC[C@H]1O[C@@H](N2C=NC3=C2N=CN=C3N)[C@H](O)[C@@H]1OP(=O)([O-])[O-])[C@@H](O)C(=O)NCCC(=O)NCCSC(=O)C[C@@H](O)C[N+](C)(C)C.C[N+](C)(C)CCCC(=O)[O-]
Status: approved, chemically balanced.
Cross-references: EcoCyc RXN0-3601; MetaCyc RXN0-3601

Enzymes curated in Swiss-Prot (34 proteins, 34 organisms):
- Escherichia coli (strain K12): caiB, L-carnitine CoA-transferase (P31572; experimental; PMID:11551212)
- Escherichia coli (strain 55989 / EAEC): caiB, L-carnitine CoA-transferase (B7L4G1; by sequence model)
- Escherichia coli (strain ATCC 8739 / DSM 1576 / NBRC 3972 / NCIMB 8545 / WDCM 00012 / Crooks): caiB, L-carnitine CoA-transferase (B1IRD8; by sequence model)
- Escherichia coli (strain K12 / DH10B): caiB, L-carnitine CoA-transferase (B1XBG3; by sequence model)
- Escherichia coli (strain K12 / MC4100 / BW2952): caiB, L-carnitine CoA-transferase (C4ZPW4; by sequence model)
- Escherichia coli (strain SE11): caiB, L-carnitine CoA-transferase (B6HYY9; by sequence model)
- Escherichia coli (strain SMS-3-5 / SECEC): caiB, L-carnitine CoA-transferase (B1LFX1; by sequence model)
- Escherichia coli (strain UTI89 / UPEC): caiB, L-carnitine CoA-transferase (Q1RGG0; by sequence model)
- Escherichia coli O127:H6 (strain E2348/69 / EPEC): caiB, L-carnitine CoA-transferase (B7UI84; by sequence model)
- Escherichia coli O139:H28 (strain E24377A / ETEC): caiB, L-carnitine CoA-transferase (A7ZHC9; by sequence model)
- Escherichia coli O157:H7: caiB, L-carnitine CoA-transferase (Q8XA32)
- Escherichia coli O157:H7 (strain EC4115 / EHEC): caiB, L-carnitine CoA-transferase (B5YYD2; by sequence model)
- Escherichia coli O17:K52:H18 (strain UMN026 / ExPEC): caiB, L-carnitine CoA-transferase (B7N7R3; by sequence model)
- Escherichia coli O1:K1 / APEC: caiB, L-carnitine CoA-transferase (A1A788; by sequence model)
- Escherichia coli O45:K1 (strain S88 / ExPEC): caiB, L-carnitine CoA-transferase (B7MAG1; by sequence model)
- Escherichia coli O6:H1 (strain CFT073 / ATCC 700928 / UPEC): caiB, L-carnitine CoA-transferase (Q8FLA4; by sequence model)
- Escherichia coli O6:K15:H31 (strain 536 / UPEC): caiB, L-carnitine CoA-transferase (Q0TLV1; by sequence model)
- Escherichia coli O7:K1 (strain IAI39 / ExPEC): caiB, L-carnitine CoA-transferase (B7NHE2; by sequence model)
- Escherichia coli O8 (strain IAI1): caiB, L-carnitine CoA-transferase (B7M0D5; by sequence model)
- Escherichia coli O81 (strain ED1a): caiB, L-carnitine CoA-transferase (B7MNP5; by sequence model)
- Escherichia coli O9:H4 (strain HS): caiB, L-carnitine CoA-transferase (A7ZVY8; by sequence model)
- Escherichia fergusonii (strain ATCC 35469 / DSM 13698 / CCUG 18766 / IAM 14443 / JCM 21226 / LMG 7866 / NBRC 102419 / NCTC 12128 / CDC 0568-73): caiB, L-carnitine CoA-transferase (B7LWM9; by sequence model)
- Proteus mirabilis (strain HI4320): caiB, L-carnitine CoA-transferase (B4EY24; by sequence model)
- Proteus sp. (strain LE138): caiB, L-carnitine CoA-transferase (Q8GB19)
- Salmonella choleraesuis (strain SC-B67): caiB, L-carnitine CoA-transferase (Q57TI9; by sequence model)
- Salmonella enteritidis PT4 (strain P125109): caiB, L-carnitine CoA-transferase (B5R1R1; by sequence model)
- Salmonella gallinarum (strain 287/91 / NCTC 13346): caiB, L-carnitine CoA-transferase (B5RGA5; by sequence model)
- Salmonella paratyphi A (strain AKU_12601): caiB, L-carnitine CoA-transferase (B5BL56; by sequence model)
- Salmonella paratyphi A (strain ATCC 9150 / SARB42): caiB, L-carnitine CoA-transferase (Q5PIK9; by sequence model)
- Salmonella typhi: caiB, L-carnitine CoA-transferase (Q8Z9L3)
- Salmonella typhimurium (strain LT2 / SGSC1412 / ATCC 700720): caiB, L-carnitine CoA-transferase (Q8ZRX3)
- Shigella dysenteriae serotype 1 (strain Sd197): caiB, L-carnitine CoA-transferase (Q32K59; by sequence model)
- Shigella flexneri: caiB, L-carnitine CoA-transferase (P59394; by sequence model)
- Shigella flexneri serotype 5b (strain 8401): caiB, L-carnitine CoA-transferase (Q0T8F6; by sequence model)

Literature: PMID:11551212
